RIP-1 in programmed necrosis
Programmed Necrosis: A Prominent Mechanism of Cell Death following Neonatal Brain Injury. Raul Chavez-Valdez, et al. Neurol Res Int. 2012;2012:257563. PMC3362209, Figure 1

The role of RIP-1 in programmed necrosis. Following neonatal HI, members of the TNFR superfamily (also called death receptors, DR) are activated by their ligands (DR-L) (i.e., FasL, TNF-α). In the setting of energy sufficiency and upon TNFR activation, TNFR undergoes a conformational modification of its cytoplasmic portion allowing the interaction with receptor interacting protein (RIP)-1 with the death domain (DD), TNFR-associated death domain (TRADD), and TNFR-associated factor (TRAF)-2 and -5. They in turn recruit the cellular inhibitor of apoptosis (cIAP) forming the complex I. cIAP inhibits caspase-3 activation and allows ubiquitylation of RIP-1. Next, transforming growth factor-β-activated kinase (TAK)-1/TAK-1 binding protein (TAB)-2/TAB-3 form a complex that binds to ubiquitin residues on RIP-1 and activates nuclear factor-κB (NFκB). This may occur via a p38 mitogen-activated-protein-kinase-(p38-MAPK-) dependent pathway. Complex I may interact with NADPH oxidase (NOX 1) producing ROS, also possibly triggering programmed necrosis. Deubiquitylation of RIP-1 by the enzyme cylindromatosis (CYLD) favors the transformation of complex I to complex II binding to the internalized death-inducing-signaling-complex (DISC, formed by FAS-associated protein with death domain (FADD) and procaspase-8 (Pro-C8)) and RIP-3 (Complex II). If energy is only partially insufficient, RIP-1 activates caspase-8 (C8) signaling for classical apoptosis via intrinsic (where truncated BID binds to the outer mitochondrial membrane allowing the release of cytochrome C (Cyt C) and triggering apoptosome formation) or extrinsic pathway resulting in caspase-3 activation. In this setting, caspase-8 cleaves RIP-1 and RIP-3 preserving signal for apoptosis; however, if energy failure evolves, caspase activity declines favoring (i) preservation of the RIP-1 kinase activity, (ii) decrease in RIP-3/FADD constitutive interaction, and (iii) autophosphorylation between RIP-1 with RIP-3 at the RIP homotypic interaction motif (RHIM) forming the necrosome. Necrosome induces reactive oxygen species (ROS) production via activation of NOX 1 at the cellular membrane or direct effects in the mitochondria. ROS cause DNA alkylation increasing activation of calpain-dependent poly(ADP-ribose)polymerase-1 (PARP-1) which is normally required for DNA repair. Hyperactivation of PARP-1 induces ATP depletion and apoptosis-inducing factor (AIF) translocation from the mitochondria to the nucleus which in turn produces further DNA damage and PARP-1 activation. Necrosome formation is a potential intermediate step that follows PARP-1 activation potential intermediate steps that follow PARP-1 activation. There is some evidence that it produces ATP depletion via inhibition of adenine nucleotide translocase (ANT) in the inner mitochondrial membrane. Mitochondrial dysfunction is likely at the core of the events resulting in programmed necrosis.

Candidate Homo sapiens genes, from OCR of the figure and alias matching: NOX1, FADD, PROC, TAB2, TAB3, CYLD
